Methylcholanthrene (part 1 of 2)
Rattus norvegicus, Comparative Toxicogenomics Database, MeSH D008748

Methylcholanthrene results in increased expression of mRNA:
- Apaf1, Atox1, Bad, Bax, Bcl2, Casp9, Cox4i1, Creb1, Cyp2c11, Cyp3a23-3a1, Cyp4b1, Ephx1, Esr1, Fmo3, Gpx1, Gstk1, Hif1a, Hsp90aa1, Nr1h3, Ppara, Rxra, Sod1, Tank, Tnf, Tp53, Xdh (PMID 23273579)
- Adamts1, Akt1, Calr, Cdk2, Ddr2, Ddx5, Dll1, Dnajb6, Foxn3, Hes1, Hspa8, Icam1, Igf2, Jag1, Notch2, Sp1 (PMID 29094188)
- Cyp2e1, Cyp4a3, Cyp4f4, Cyp4f5, Ephx2, Hmox1 (PMID 19889059)
- Aqp5, Areg, Ccnb1, Kif2c, Pgr (PMID 26372666)
- Casp3, Cyp1b1, Cyp2a1, Nqo1 (PMID 11323195)
- Cyp2d4, Gsta2, Gstm1, UGT1A6 (PMID 11328961)
- Abcc3, Cyp2d1, Gstp1 (PMID 19118567)
- Slc23a1, Slc2a1 (PMID 21800402)
- Ahr (PMID 17069994)
- Aldh3a1 (PMID 1416978)
- Arnt (PMID 19951702)
- Chka (PMID 7852267)
- Cyp1a1 (PMID 10329507)
- Cyp1a2 (PMID 10476907)
- Cyp2a2 (PMID 22934830)
- Cyp2a3 (PMID 12845369)
- Cyp2s1 (PMID 19883719)
- Cyp3a2 (PMID 11181506)
- Pon3 (PMID 26006071)
- Slc13a5 (PMID 26303333)
- Ugt1a1 (PMID 18203689)

Methylcholanthrene results in decreased expression of mRNA:
- Apoa4, Apoc1, Cyp2a2, Cyp2b3, Cyp4f6, Lcat, Pck1 (PMID 11328961)
- Bmp4, Cd9, Egfr, Esr1, Itgb8 (PMID 29094188)
- Cyp2c23, Cyp2c12, Sult1a1 (PMID 11323195)
- Cyp2c11, Gsta2 (PMID 10476907)
- Cyp2e1 (PMID 7493548)
- Sult2a1 (PMID 9566755)

Methylcholanthrene results in increased activity of protein:
- Ahr (PMID 11339718)
- Cryz (PMID 19788401)
- CYP1A (PMID 16829687)
- Cyp1a1 (PMID 12458634)
- Cyp1a2 (PMID 15302093)
- Ephx2 (PMID 19889059)
- Nqo1 (PMID 12206817)
- Pon1 (PMID 26006071)
- UGT1A6 (PMID 1981726)

Methylcholanthrene results in increased expression of protein:
- Cpt1a, Cyp2c13 (PMID 25786523)
- Cyp1a1, Cyp2e1 (PMID 10476907)
- Cyp1b1, Ephx2 (PMID 19889059)
- Cyp1a2 (PMID 11285323)
- Pon1 (PMID 11551529)
- Ugt1a1 (PMID 1435739)

Methylcholanthrene results in increased methylation of promoter:
- Adamts1, Bax, Casp9, Cyp1a1, Dnajb6, Igf2, Jag1, Notch2 (PMID 29094188)

Methylcholanthrene results in increased acetylation of promoter:
- Cdk2, Cyp1a1, Dnajb6, Icam1, Igf2, Jag1, Sp1 (PMID 29094188)

Methylcholanthrene affects the expression of mRNA:
- Cyp2b1, Cyp2b2, Nr1i3, Src (PMID 23273579)

Methylcholanthrene results in decreased acetylation of promoter:
- Adamts1, Akt1, Notch2 (PMID 29094188)

Methylcholanthrene results in decreased expression of protein:
- Ahr (PMID 20881032)
- Cyp2e1 (PMID 3113478)
- Nr3c1 (PMID 1638671)

Methylcholanthrene results in decreased activity of protein:
- Cyp2e1 (PMID 8734847)
- Gh1 (PMID 22978700)
- Por (PMID 19788401)

Methylcholanthrene binds to protein:
- Ahr (PMID 3024361)
- Msmb (PMID 3940634)

Methylcholanthrene results in increased localization of protein:
- Ahr (PMID 16829687)

Methylcholanthrene results in decreased methylation of promoter:
- Cdk2 (PMID 29094188)

Interactions in context:
- [alpha-naphthoflavone co-treated with Methylcholanthrene] results in decreased acetylation of ADAMTS1 promoter (PMID 29094188)
- alpha-naphthoflavone inhibits the reaction [Methylcholanthrene results in decreased acetylation of ADAMTS1 promoter] (PMID 29094188)
- alpha-naphthoflavone inhibits the reaction [Methylcholanthrene results in decreased expression of ADAMTS1 mRNA] (PMID 29094188)
- alpha-naphthoflavone inhibits the reaction [Methylcholanthrene results in increased methylation of ADAMTS1 promoter] (PMID 29094188)
- AHR protein affects the reaction [Methylcholanthrene results in increased expression of CYP1A1 mRNA] (PMID 11285323)
- AHR protein promotes the reaction [Methylcholanthrene results in increased expression of and results in increased activity of CYP1A1 protein] (PMID 12490138)
- alpha-naphthoflavone inhibits the reaction [Methylcholanthrene promotes the reaction [AHR protein binds to BAX promoter]] (PMID 29094188)
- alpha-naphthoflavone inhibits the reaction [Methylcholanthrene promotes the reaction [AHR protein binds to CASP9 promoter]] (PMID 29094188)
- alpha-naphthoflavone inhibits the reaction [Methylcholanthrene promotes the reaction [AHR protein binds to CDK2 promoter]] (PMID 29094188)
- alpha-naphthoflavone inhibits the reaction [Methylcholanthrene promotes the reaction [AHR protein binds to DNAJB6 promoter]] (PMID 29094188)
- alpha-naphthoflavone inhibits the reaction [Methylcholanthrene promotes the reaction [AHR protein binds to HES1 promoter]] (PMID 29094188)
- alpha-naphthoflavone inhibits the reaction [Methylcholanthrene promotes the reaction [AHR protein binds to ICAM1 promoter]] (PMID 29094188)
- alpha-naphthoflavone inhibits the reaction [Methylcholanthrene promotes the reaction [AHR protein binds to IGF2 promoter]] (PMID 29094188)
- alpha-naphthoflavone inhibits the reaction [Methylcholanthrene promotes the reaction [AHR protein binds to JAG1 promoter]] (PMID 29094188)
- alpha-naphthoflavone inhibits the reaction [Methylcholanthrene promotes the reaction [AHR protein binds to SP1 promoter]] (PMID 29094188)
- [Genistein co-treated with Methylcholanthrene] affects the activity of AHR protein (PMID 19286049)
- Methylcholanthrene inhibits the reaction [Tetrachlorodibenzodioxin binds to AHR protein] (PMID 3005314, 3024361)
- Methylcholanthrene promotes the reaction [AHR protein binds to BAX promoter] (PMID 29094188)
- Methylcholanthrene promotes the reaction [AHR protein binds to CASP9 promoter] (PMID 29094188)
- Methylcholanthrene promotes the reaction [AHR protein binds to CDK2 promoter] (PMID 29094188)
- Methylcholanthrene promotes the reaction [AHR protein binds to DNAJB6 promoter] (PMID 29094188)
- Methylcholanthrene promotes the reaction [AHR protein binds to HES1 promoter] (PMID 29094188)
- Methylcholanthrene promotes the reaction [AHR protein binds to ICAM1 promoter] (PMID 29094188)
- Methylcholanthrene promotes the reaction [AHR protein binds to IGF2 promoter] (PMID 29094188)
- Methylcholanthrene promotes the reaction [AHR protein binds to JAG1 promoter] (PMID 29094188)
- Methylcholanthrene promotes the reaction [AHR protein binds to SP1 promoter] (PMID 29094188)
- alpha-naphthoflavone inhibits the reaction [Methylcholanthrene results in decreased acetylation of AKT1 promoter] (PMID 29094188)
- alpha-naphthoflavone inhibits the reaction [Methylcholanthrene results in increased expression of AKT1 mRNA] (PMID 29094188)
- alpha-naphthoflavone inhibits the reaction [Methylcholanthrene results in increased expression of BAX mRNA] (PMID 29094188)
- alpha-naphthoflavone inhibits the reaction [Methylcholanthrene results in increased methylation of BAX promoter] (PMID 29094188)
- [Methylcholanthrene co-treated with alpha-naphthoflavone] results in increased expression of BMP15 mRNA (PMID 29094188)
- [Diethylnitrosamine co-treated with Methylcholanthrene] results in decreased expression of CADM1 protein (PMID 21163286)
- [Diethylnitrosamine co-treated with Methylcholanthrene] results in increased methylation of CADM1 gene (PMID 21163286)
- alpha-naphthoflavone inhibits the reaction [Methylcholanthrene results in increased expression of CALR mRNA] (PMID 29094188)
- Methylcholanthrene inhibits the reaction [3-amino-1,4-dimethyl-5H-pyrido(4,3-b)indole results in increased cleavage of and results in increased activity of CASP3 protein] (PMID 11999409)
- [alpha-naphthoflavone co-treated with Methylcholanthrene] results in decreased acetylation of CASP9 promoter (PMID 29094188)
- alpha-naphthoflavone inhibits the reaction [Methylcholanthrene results in increased expression of CASP9 mRNA] (PMID 29094188)
- alpha-naphthoflavone inhibits the reaction [Methylcholanthrene results in increased methylation of CASP9 promoter] (PMID 29094188)
- Methylcholanthrene inhibits the reaction [Estradiol results in increased expression of CCNB2 mRNA] (PMID 26372666)
- alpha-naphthoflavone inhibits the reaction [Methylcholanthrene results in decreased expression of CD9 mRNA] (PMID 29094188)
- [Diethylnitrosamine co-treated with Methylcholanthrene] affects the expression of CDH2 protein (PMID 21163286)
- [Diethylnitrosamine co-treated with Methylcholanthrene] results in increased expression of CDH2 protein (PMID 21163286)
- [Diethylnitrosamine co-treated with Methylcholanthrene] results in increased methylation of CDH2 gene (PMID 21163286)
- alpha-naphthoflavone inhibits the reaction [Methylcholanthrene results in decreased methylation of CDK2 promoter] (PMID 29094188)
- alpha-naphthoflavone inhibits the reaction [Methylcholanthrene results in increased acetylation of CDK2 promoter] (PMID 29094188)
- alpha-naphthoflavone inhibits the reaction [Methylcholanthrene results in increased expression of CDK2 mRNA] (PMID 29094188)
- sanguinarine inhibits the reaction [Methylcholanthrene results in increased activity of CRYZ protein] (PMID 19788401)
- Methylcholanthrene inhibits the reaction [8-prenylnaringenin results in increased expression of CSN2 mRNA] (PMID 26372666)
- isoimperatorin inhibits the reaction [Methylcholanthrene results in increased activity of CYP1A protein] (PMID 16829687)
- alpha-naphthoflavone inhibits the reaction [Methylcholanthrene results in increased acetylation of CYP1A1 promoter] (PMID 29094188)
- alpha-naphthoflavone inhibits the reaction [Methylcholanthrene results in increased expression of CYP1A1 mRNA] (PMID 27163632)
- alpha-naphthoflavone inhibits the reaction [Methylcholanthrene results in increased methylation of CYP1A1 promoter] (PMID 29094188)
- Buthionine Sulfoximine inhibits the reaction [Methylcholanthrene results in increased activity of CYP1A1 protein] (PMID 16906435)
- CYP1A1 protein results in increased metabolism of Methylcholanthrene (PMID 17230597)
- Dexamethasone promotes the reaction [Methylcholanthrene results in increased activity of CYP1A1 protein] (PMID 15620718)
- Ethoxyquin inhibits the reaction [Methylcholanthrene results in increased activity of CYP1A1 protein] (PMID 16906435)
- herbimycin inhibits the reaction [Methylcholanthrene results in increased activity of CYP1A1 protein] (PMID 14987951)
- isoimperatorin promotes the reaction [Methylcholanthrene results in increased expression of CYP1A1 protein] (PMID 16829687)
- lead nitrate inhibits the reaction [Methylcholanthrene results in increased expression of CYP1A1 protein] (PMID 8902619)
- [Methylcholanthrene co-treated with GNMT protein] results in increased expression of CYP1A1 mRNA (PMID 9261130)
- Methylcholanthrene promotes the reaction [CYP1A1 protein results in increased oxidation of Toluene] (PMID 1994898)
- Methylcholanthrene promotes the reaction [Hexachlorocyclohexane results in increased expression of and results in increased activity of CYP1A1 protein] (PMID 18486174)
- Methylcholanthrene results in increased expression of and results in increased activity of CYP1A1 protein (PMID 10329507, 12490138, 15946133)
- [[Methylcholanthrene results in increased expression of CYP1A1 protein] co-treated with [Methylcholanthrene results in increased expression of CYP1A2 protein]] results in decreased susceptibility to 3-amino-1,4-dimethyl-5H-pyrido(4,3-b)indole (PMID 11999409)
- protocatechuic acid inhibits the reaction [Methylcholanthrene results in increased activity of CYP1A1 protein] (PMID 15302093)
- sanguinarine inhibits the reaction [Methylcholanthrene results in increased expression of and results in increased activity of CYP1A1 protein] (PMID 19788401)
- sodium arsenite inhibits the reaction [Methylcholanthrene results in increased expression of and results in increased activity of CYP1A1 protein] (PMID 10329507)
- sodium arsenite inhibits the reaction [Methylcholanthrene results in increased expression of CYP1A1 mRNA] (PMID 10329507)
- lead nitrate inhibits the reaction [Methylcholanthrene results in increased expression of CYP1A2 protein] (PMID 8902619)
- Methylcholanthrene inhibits the reaction [Tetrachlorodibenzodioxin results in increased activity of CYP1A2 protein] (PMID 18493746)
- Methylcholanthrene promotes the reaction [CYP1A2 protein results in increased oxidation of Toluene] (PMID 1994898)
- Methylcholanthrene promotes the reaction [Hexachlorocyclohexane results in increased expression of and results in increased activity of CYP1A2 protein] (PMID 18486174)
- [Methylcholanthrene results in increased activity of CYP1A2 protein] which results in increased oxidation of Uroporphyrinogens (PMID 1617633)
- Methylcholanthrene results in increased expression of and results in increased activity of CYP1A2 protein (PMID 15946133, 19788401)
- protocatechuic acid inhibits the reaction [Methylcholanthrene results in increased activity of CYP1A2 protein] (PMID 15302093)
- sanguinarine inhibits the reaction [Methylcholanthrene results in increased expression of and results in increased activity of CYP1A2 protein] (PMID 19788401)
- alpha-naphthoflavone inhibits the reaction [Methylcholanthrene results in increased expression of CYP1B1 mRNA] (PMID 27163632)
- Methylcholanthrene promotes the reaction [Hexachlorocyclohexane results in increased expression of and results in increased activity of CYP2B1 protein] (PMID 18486174)
- Methylcholanthrene promotes the reaction [Hexachlorocyclohexane results in increased expression of and results in increased activity of CYP2B2 protein] (PMID 18486174)
- Methylcholanthrene promotes the reaction [CYP2C11 protein results in increased oxidation of Toluene] (PMID 1994898)
- [Acetone co-treated with Methylcholanthrene] results in decreased expression of CYP2E1 mRNA (PMID 8734847)
- [Acetone co-treated with Methylcholanthrene] results in decreased expression of CYP2E1 protein (PMID 8734847)
- [Acetone co-treated with Methylcholanthrene] results in increased activity of CYP2E1 protein (PMID 8734847)
- [Acetone co-treated with Methylcholanthrene] results in increased expression of CYP2E1 protein (PMID 8734847)
- Methylcholanthrene promotes the reaction [CYP2E1 protein results in increased oxidation of Toluene] (PMID 1994898)
- [Methylcholanthrene results in decreased expression of CYP2E1 protein] which affects the metabolism of Benzene (PMID 9118891)
- [protocatechuic acid co-treated with Methylcholanthrene] results in decreased activity of CYP2E1 protein (PMID 15302093)
- [pyridine co-treated with Methylcholanthrene] results in decreased expression of CYP2E1 mRNA (PMID 8734847)
- [pyridine co-treated with Methylcholanthrene] results in decreased expression of CYP2E1 protein (PMID 8734847)
- [pyridine co-treated with Methylcholanthrene] results in increased activity of CYP2E1 protein (PMID 8734847)
- [pyridine co-treated with Methylcholanthrene] results in increased expression of CYP2E1 protein (PMID 8734847)
- Dactinomycin inhibits the reaction [Methylcholanthrene results in increased expression of CYP3A2 mRNA] (PMID 11181506)
- [Diethylnitrosamine co-treated with Methylcholanthrene] results in decreased expression of DAPK1 protein (PMID 20970405)
- [Diethylnitrosamine co-treated with Methylcholanthrene] results in increased methylation of DAPK1 promoter (PMID 20970405)
- alpha-naphthoflavone inhibits the reaction [Methylcholanthrene results in increased expression of DDR2 mRNA] (PMID 29094188)
- alpha-naphthoflavone inhibits the reaction [Methylcholanthrene results in increased expression of DDX5 mRNA] (PMID 29094188)
- alpha-naphthoflavone inhibits the reaction [Methylcholanthrene results in increased expression of DLL1 mRNA] (PMID 29094188)
- alpha-naphthoflavone inhibits the reaction [Methylcholanthrene results in increased acetylation of DNAJB6 promoter] (PMID 29094188)
- alpha-naphthoflavone inhibits the reaction [Methylcholanthrene results in increased expression of DNAJB6 mRNA] (PMID 29094188)
- alpha-naphthoflavone inhibits the reaction [Methylcholanthrene results in increased methylation of DNAJB6 promoter] (PMID 29094188)
- [Diethylnitrosamine co-treated with Methylcholanthrene] affects the expression of and affects the localization of DNMT1 protein (PMID 21163286)
- [Diethylnitrosamine co-treated with Methylcholanthrene] affects the expression of and affects the localization of DNMT3A protein (PMID 21163286)
- alpha-naphthoflavone inhibits the reaction [Methylcholanthrene results in decreased expression of ESR1 mRNA] (PMID 29094188)
- [Diethylnitrosamine co-treated with Methylcholanthrene] results in decreased expression of FHIT protein (PMID 20970405)
